GORASP2 (golgi reassembly stacking protein 2, 55kDa)
Signalling relations curated in SPIKE. Organism: Homo sapiens.

- Interacts with: RAD54B (IP) [PMID 16189514, 16713569]; LARS1 (IP) [PMID 16713569]; EPB41L5 (IP) [PMID 16713569]; RPS15A (IP) [PMID 16713569]; RPS3A (IP) [PMID 16713569]; ABHD2 (IP) [PMID 16713569]; RPL3 (IP) [PMID 16713569]; DAGLA (IP) [PMID 16713569]; FEZ2 (IP) [PMID 16713569]; NUP62 (IP) [PMID 16189514, 16713569]; RAB1A (IP) [PMID 16713569]; RAB2A (IP) [PMID 16713569]; OTP (IP) [PMID 16713569]; RAPSN (IP) [PMID 16713569]; ZBTB43 (IP) [PMID 16713569]; MAPK1 (IP) [PMID 16713569]; PRPS1 (IP) [PMID 16189514, 16713569]; PSMA3 (IP) [PMID 16713569]; PSMA2 (IP) [PMID 16713569]; NANP (IP) [PMID 16713569]; SEPTIN4 (IP) [PMID 16713569]; NUDT21 (IP) [PMID 16713569]; MSI2 (IP) [PMID 16713569]; UQCRFS1 (IP) [PMID 16713569]; RNF38 (IP) [PMID 16713569]
- Interacts with: PSMD6 (IP) [PMID 16713569]; USP6NL (IP) [PMID 16713569]; KCTD5 (IP) [PMID 16713569]; PCBD1 (IP) [PMID 16189514, 16713569]; CBLB (IP) [PMID 16189514, 16713569]; NME1 (IP) [PMID 16189514, 16713569]; PPP1R12A (IP) [PMID 16713569]; NQO2 (IP) [PMID 16189514, 16713569]; MIF (IP) [PMID 16189514, 16713569]; GOLGA2 (IP) [PMID 16713569]; TSC22D4 (IP) [PMID 16189514, 16713569]; TIAL1 (IP) [PMID 16713569]; ELOB (IP) [PMID 16713569]; ELOC (IP) [PMID 16713569]; DCC (IP) [PMID 16713569]; TRAF2 (IP) [PMID 16189514, 16713569]